KIFC3 Promotes Proliferation, Migration, and Invasion in Colorectal Cancer via PI3K/AKT/mTOR Signaling Pathway
KIFC3 Promotes Proliferation, Migration, and Invasion in Colorectal Cancer via PI3K/AKT/mTOR Signaling Pathway. Huiling Liao, et al. Front Genet. 2022;13:848926. PMC9257096, F15

The relationship between KIFC3 and thePI3K/AKT/mTOR pathway.

Candidate Homo sapiens genes, from OCR of the figure and alias matching: CDH2, CDH1, KIFC3, MTOR, CDK2
Candidate Mus musculus genes, from OCR of the figure and alias matching: Cdh2, Cdh1, Kifc3, Mtor, Cdk2
